# MYCN
Type: protein
Organism: Homo sapiens
Identifier: P04198
Protein name: N-myc proto-oncogene protein

Curated causal relations that act on it:
- SIRT2 (NAD-dependent protein deacetylase sirtuin-2) stabilizes MYCN (indirect).
  Evidence (PMID 23175188; Homo sapiens): Here we demonstrated that the class III histone deacetylase SIRT2 was upregulated by N-Myc in neuroblastoma cells and by c-Myc in pancreatic cancer cells, and that SIRT2 enhanced N-Myc and c-Myc protein stability and promoted cancer cell proliferation.
- GLI1 (Transcription activator GLI1) increases the expression of MYCN by transcriptional regulation (indirect).
  Evidence (PMID 19860666; Homo sapiens, breast cancer cell, lung cancer cell): GLI activators bind to GACCACCCA motif to regulate transcription of GLI1, PTCH1, PTCH2, HHIP1, MYCN, CCND1, CCND2, BCL2, CFLAR, FOXF1, FOXL1, PRDM1 (BLIMP1), JAG2, GREM1, and Follistatin
- GLI1/GLI2 (complex: GLI1, GLI2) increases the expression of MYCN by transcriptional regulation.
  Evidence (PMID 32766732; Homo sapiens, PANC-1 cell; GLI2 and GLI1 heterodimerize via the Zn-finger domain): GLI1 and GLI2 were shown to co-immunoprecipitate in PANC1 pancreatic cancer cells and RMS13 rhabdomyosarcoma cells. Chromatin immunoprecipitation showed that GLI1 and GLI2 occupied the same regions at the BCL2, MYCN and CCND1 promoters. Furthermore, depletion of GLI1 inhibited GLI2 occupancy at these promoters, suggesting that GLI1/GLI2 interaction is required for the recruitment of GLI2 to these sites.   RNAi knockdown of either GLI1 or GLI2 inhibited expression of many well-characterized GLI target genes (BCL2, MYCN, PTCH2, IL7 and CCND1) in PANC1 cells
- HOXA10 (Homeobox protein Hox-A10) increases the expression of MYCN by transcriptional regulation (indirect).
  Evidence (PMID 21261500; Homo sapiens, JURKAT cell): HOXA9/HOXA10 activated expression of NMYC which in turn mediated MEF2C repression, indicating an indirect mode of regulation via NMYC interactor (NMI) and STAT5.
- HOXA9 (Homeobox protein Hox-A9) increases the expression of MYCN by transcriptional regulation (indirect).
  Evidence (PMID 21261500; Homo sapiens, JURKAT cell): HOXA9/HOXA10 activated expression of NMYC which in turn mediated MEF2C repression, indicating an indirect mode of regulation via NMYC interactor (NMI) and STAT5.
- SOX17/POU5F1 (complex: POU5F1, SOX17) increases the expression of MYCN by transcriptional regulation.
  Evidence (PMID 31583686): Both SOX2 and SOX17 are able to partner with OCT4 and, as a consequence, recognize and bind specific binding motifs.6, 7 In human and mouse ESCs, SOX2/OCT4 bind to canonical motifs (CTTTGTCATGCAAAT-like), which are composite SOX (CATTGTC-like) and OCT (ATGCAAAT-like) motifs This way SOX17 and SOX2 regulate a common set of pluripotency and GC-related genes (PRDM14, DPPA4, TDGF1, NANOG, LIN28A, TRIM71, OTX2, PIM2) (Fig. 6). Additionally, in TCam-2 cells SOX17 binds to compressed motifs or SOX motifs (not bound by SOX2 in ECs), thereby regulating the PGC specifiers PRDM1 and TFAP2C, the GC-related genes NANOS3 and BMP7 and the cancer-related genes MYC and IGF1 (Fig. 6). In 2102EP cells, SOX2 further binds canonical elements or SOX motifs (not bound by SOX17 in TCam-2), regulating additional pluripotency genes (GDF3, LEFTY2, SALL4, SOX2 and POU5F1) (Fig. 6).
- GSK3B (Glycogen synthase kinase-3 beta) destabilizes MYCN by phosphorylation at Thr58 (KKFELLPtPPLSPSR).
  Evidence (PMID 20530674; Homo sapiens): Because GSK3β phosphorylates Nmyc at T58, we assessed GSK3β activation in Dex-treated MB cells.
- hsa-miR-326 (microRNA) represses the expression of MYCN by post transcriptional regulation (indirect).
  Evidence (PMID 25173582; Homo sapiens, U-251MG cell): The upregulation of miR-326 not only inhibited the activity of the Hh pathway but also reduced the expression of additional Hh signaling components, including GLI1, N-myc, and CyclinD1.
- GLI3 (Transcription activator GLI3) represses the expression of MYCN by transcriptional regulation (indirect).
  Evidence (PMID 17419683; Homo sapiens): Gli activators bind to gaccaccca motif to regulate transcription of gli1, ptch1, ptch2, hhip1, mycn, ccnd1, ccnd2, bcl2, cflar, foxf1, foxl1, prdm1 (blimp1), jag2, grem1, and follistatin. .Hedgehog Signals induce cellular proliferation through upregulation of n-myc, cyclin d/e, and foxm1.
  Evidence (PMID 19860666; Homo sapiens, breast cancer cell, lung cancer cell): Gli activators bind to gaccaccca motif to regulate transcription of gli1, ptch1, ptch2, hhip1, mycn, ccnd1, ccnd2, bcl2, cflar, foxf1, foxl1, prdm1 (blimp1), jag2, grem1, and follistatin. .Hedgehog Signals induce cellular proliferation through upregulation of n-myc, cyclin d/e, and foxm1.
- HUWE1 (E3 ubiquitin-protein ligase HUWE1) destabilizes MYCN by ubiquitination.
  Evidence (PMID 33628735; Homo sapiens): HUWE1 ubiquitinates and directs MYCN degradation to the proteasome.
- CSNK2A1 (Casein kinase II subunit alpha) acts, with unknown effect, on MYCN by phosphorylation at Ser263 (GEDTLSDsDDEDDEE), Ser261 (TSGEDTLsDSDDEDD).
  Evidence (PMID 1425701; in vitro): Analysis of phosphorylation sites in synthetic peptides of this acidic region identified the major sites phosphorylated by CKII as Ser261 and Ser263.
- CSNK2A2 (Casein kinase II subunit alpha') acts, with unknown effect, on MYCN by phosphorylation at Ser261 (TSGEDTLsDSDDEDD), Ser263 (GEDTLSDsDDEDDEE).
  Evidence (PMID 1425701; in vitro): Analysis of phosphorylation sites in synthetic peptides of this acidic region identified the major sites phosphorylated by CKII as Ser261 and Ser263.